core_model (GINsim logical model, repository sybila/biodivine-boolean-models)

Publication: PMID 15169868

This logical model for the core cell cycle engine of the budding yeast is based on the differential published by Chen et al (2004). 
This model is based on the antagonism between mitotic cyclins (Clb2 and Clb5) and G1 stabilizers (Cdh1 and the CKI). When mass increases above a certain threshold, G1 cyclins accumulate high enough to inhibit the G1 stabilizers, and thus indirectly activate the mitotic cyclins, thereby promoting entry into the S phase and mitosis. Clb2 triggers exit from mitosis and its own destruction, by activating Cdc20, and indirectly activates the G1 stabilizers through the release of the phosphatase Cdc14.
In addition, the model integrates a checkpoint mechanism that monitors DNA replication and spindle formation. 

Using well deﬁned logical rules for the updating of each considered regulatory node, the simulation of this model qualitatively recapitulates the wild-type sequence of events the cell has to go through to be considered viable.
Over a hundred of different mutants (gene knock-outs, partial loss-of-functions, temperature-sensitive mutations, over- or ectopic expressions) or perturbations (e.g. culture in galactose- or glucose-rich medium) have been analysed experimentally and reported in the literature.

Over 130 of these mutants have been successfully accounted for by Chen et al.'s model. In the present article, we set out to reproduce these results with our logical version of the model. Consistency of the mutant phenotypes is evaluated qualitatively in term of viability (cf infra), or arrest in a particular phase of the cell cycle. Dynamical analysis of most of the individual or multiple leads to results consistent with reported phenotypes, as well as with the results published by Chen et al..

Cell viability rule in terms of sequence of events: firing of the origins of replication (ORI goes up), spindle alignment (SPN goes up), separase activation (or inhibition of the securin, Pds1 goes down), division (MITOSIS goes up to level 2) after the formation of a bud (BUD must have reached value 1, although it goes down afterwards before cell division), and origin relicensing (ORI goes down).

Cell cycle phases:
G0/G1: low Clb5 and Clb2 activity (either =0 or sequestered by Sic1 / Cdc6)
S/G2: high Clb5 activity (i.e. not sequestered by the CKI), low Clb2.
M: high Clb2 activity
prophase / metaphase: low Esp1 activity (high Pds1)
anaphase / telophase: high Esp1 activity (low Pds1)


Species
- Cln2: levels 0-1. The cyclin Cln2 is involved in budding. Cln2 represents both Cln1 and Cln2 in the model. All cyclins (with different efficiencies) activate CDK-dependent inhibitory phosphorylation of Sic1, Cdc6 and Cdh1.
- MBF_SBF: levels 0-1. MBF and SBF are transcription factors.  SBF activates the transcription of Cln2. MBF activates the transcription of Clb5.
- Cdc20: levels 0-3. Cdc20 is the activator of the APC; protein involved in Clb2, Clb5 and Pds1 proteolysis, and is required for exit from mitosis. The APC core is considered constant throughout the cell cycle, and thus not represented.
- Cdc6: levels 0-1. Cdc6 is a stoichiometric inhibitor of Cdc28/Clb2, but not of Cdc28/Clb5.  Cdc6 is also a licencing factor for DNA replication. The arrows directed towards Clb2's targets represent sequestration.
- MASS: levels 0-1. Represents the mass of the cell. Boolean in this model. It is assumed that mass increase inpacts the cell cycle by increasing Cyclins concentration in the nucleus. In the wild-type, MASS has to cross the first threshold to initiate the cycle.  Reset to zero when cytokinesis occurs.  Priorities are used to enforce the immediacy of the transition
- SPN: levels 0-1. Spindle. Represents chromosomes alignment on the metaphase plate (SPN=1). Activation of this variable switches off the spindle assembly checkpoint through Mad2 and Bub2-Bfa1 inhibition.
- Sic1: levels 0-1. Sic1 is a stoichiometric inhibitor of Cdc28/Clb2 and Cdc28/Clb5. The arrows directed towards Clb5 and Clb2's targets represent sequestration.
- Bub2-Bfa1: levels 0-1. Spindle assembly checkpoint proteins.  Budding Uninhibited by Benomyl Checkpoint protein governed by spindle orientation.
- Clb5: levels 0-3. Clb5 is a B-type cyclins appearing late in G1, involved in DNA synthesis (represents both Clb5 and Clb6 in the model). All cyclins (with different efficiencies) activate CDK-dependent inhibitory phosphorylation of Sic1, Cdc6 and Cdh1.
- Tem1: levels 0-1. GTP-binding protein and a component of the MEN pathway.
- Mad2: levels 0-1. Mad2 is a spindle assembly checkpoint protein. Mad stands for "Mitosis Arrest Deficient". Mad2 is a checkpoint protein that keeps Cdc20 inactive until the chromosomes are properly aligned.
- Esp1: levels 0-1. Esp1 (separase) is a caspase, responsible for the cleavage of cohesin subunit that holds the sister chromatids together. Esp1 is sequestered and kept inactive by Pds1.
- CYTOKINESIS: levels 0-2. In the model of Chen et al (2004), exit from mitosis occurs when Clb2 activity goes down a certain threshold. To represent this in the logical framework, the CYTOKINESIS variable is (pre-)activated (level 1) by high Clb2 (Clb2 = 2 or 3). Self-activating arrow keep tracks of high Clb2 pre-activation, allowing full activation when Clb2's activity is low. (i.e., making the difference between Clb2 increase and decrease.) Presence of the CKI has the same activating effect as low Clb2, and MASS is required to make sure the variable is inactivated after cell division. When CYTOKINESIS = 2, the MASS,
- Cdc15: levels 0-2. Kinase essential for late nuclear division and a component of the MEN pathway.
- Lte1: levels 0-1. GTP-GDP exchange factor.  Present in the bud, and an activator of Tem1. Located in the daughter cell.  Activates Tem1 when the later enters the bud.
- Cln3: levels 0-1. Cln3 is the G1-cyclin, initiating Start events. All cyclins (with different efficiencies) activate CDK-dependent inhibitory phosphorylation of Sic1, Cdc6 and Cdh1.
- PPX: levels 0-1. Unknown phosphatase hypothetised by Chen et al (2004).
- Mcm1: levels 0-1. Mcm1 is a transcription factor controlling the expression of Clb2, Cdc20 and Swi5.
- Net1: levels 0-2. Nucleolar protein and a stoichiometric inhibitor of Cdc14.
- ORI: levels 0-1. Origin of replication. Represents the onset of DNA synthesis (ORI=1). Activates the spindle assembly checkpoint through Mad2 and Bub2-Bfa1.
- Cdh1: levels 0-1. Activator of APC-dependent proteolysis. Involved in Clb2 and Pds1 proteolysis. Phosphorylation by the CDKs inhibits the binding to the APC. The APC core is considered constant throughout the cell cycle, and thus not represented.
- BUD: levels 0-1. Represents the formation of a new bud (BUD = 1).
- Cdc14: levels 0-3. Phosphatase required for exit of mitosis. Cdc14 reverses the CDK-mediated phosphorylation of Swi5, Sic1, Cdc6 and Cdh1.
- Pds1: levels 0-1. Stoichiometric inhibitor of Esp1 that prevents sister chromatid separation. Degradation of Pds1 is necessary for release of Cdc14 from the nucleolus.
- Swi5: levels 0-1. Swi 5 is transcription factor controlling Sic1 and Cdc6.
- Bck2: levels 0-2. The protein Bck2 initiates Start events.
- Clb2: levels 0-3. Clb2 is aB-type cyclin essential for mitosis, present in S/G2/M phase (represents both Clb1 and Clb2 in the model). All cyclins (with different efficiencies) activate CDK-dependent inhibitory phosphorylation of Sic1, Cdc6 and Cdh1. Level 1: transient level, used to monitor Clb2 degradation (activation of MITOSIS)

Logical rules
- Cln2: level 1 if MASS and MBF_SBF; otherwise 0
   inputs: MBF_SBF (activates), MASS (activates)
   PMID 15169868
- MBF_SBF: level 1 if not (Clb2 and not (Sic1 or Cdc6)) and (Bck2 or Cln3 or Cln2 or (Clb5 and not Sic1)); otherwise 0
   inputs: Cln2 (activates), Cdc6 (activates), Sic1 (regulates), Clb5 (activates), Cln3 (activates), Bck2 (activates), Bck2 (activates), Clb2 (inhibits)
   PMID 15169868
- Cdc20: level 2 if not Mad2 and Mcm1 and Clb2 and not (Sic1 or Cdc6); level 1 if not Mad2 and Mcm1 and not (Clb2 and not (Sic1 or Cdc6)); otherwise 0
   inputs: Cdc6 (inhibits), Sic1 (inhibits), Mad2 (inhibits), Mcm1 (activates), Clb2 (activates)
   PMID 15169868
- Cdc6: level 1 if (not Cdc14 or (Cdc14:1 and Net1) or ((Cdc14:2 or Cdc14:3) and Net1:2)) and not Swi5 and not ((Clb2 and not (Sic1 or Cdc6)) or (Clb5 and not Sic1) or Cln2 or ((Clb2 or Clb5) and (Cln3 or Bck2:2)) or (Clb5 and Clb2) or (Clb5:3 and Bck2)); level 1 if (not Cdc14 or (Cdc14:1 and Net1) or ((Cdc14:2 or Cdc14:3) and Net1:2)) and Swi5 and not ((Clb2:3 and not (Sic1 or Cdc6)) or (((Clb2 and not (Sic1 or Cdc6)) or (Clb5 and not Sic1)) and ((Cln2 and (Cln3 or Bck2)) or (Cln3 and Bck2))) or (((Clb2 and Clb5) or Clb2:3 or Clb5:3) and Cln2 and (Cln3 or Bck2)) or (Clb2:3 and Clb5:3)); level 1 if ((Cdc14:1 and not Net1) or (Cdc14:2 and (not Net1 or Net1:1))) and not Swi5 and not ((Clb2 and not (Sic1 or Cdc6)) or (Clb5 and not Sic1) or Cln2); level 1 if ((Cdc14:1 and not Net1) or (Cdc14:2 and (not Net1 or Net1:1))) and Swi5 and not (((Clb5 and Clb2 and not (Sic1 or Cdc6) and Cln2 and Cln3 and Bck2) or (Clb2:3 and not (Sic1 or Cdc6))) and (Clb5 or Cln2 or (Cln3 and Bck2))); level 1 if Cdc14:3 and not Net1:2 and not Swi5 and not (Clb5 and Clb2 and Cln2 and Cln3 and Bck2); level 1 if Cdc14:3 and not Net1:2 and Swi5 and not (Cln3 and Bck2 and Cln2 and Clb5 and not Sic1 and Clb2 and not (Sic1 or Cdc6)); otherwise 0
   inputs: Cln2 (inhibits), Cdc6 (activates), Sic1 (activates), Clb5 (inhibits), Clb5 (inhibits), Cln3 (inhibits), Net1 (inhibits), Net1 (inhibits), Cdc14 (activates), Cdc14 (activates), Cdc14 (activates), Swi5 (activates), Bck2 (inhibits), Bck2 (inhibits), Clb2 (inhibits), Clb2 (inhibits)
   PMID 15169868
- MASS: level 1 if not CYTOKINESIS; otherwise 0
   inputs: CYTOKINESIS (inhibits)
   PMID 15169868
- SPN: level 1 if Clb2 and not (Sic1 or Cdc6) and not CYTOKINESIS; otherwise 0
   inputs: Cdc6 (inhibits), Sic1 (inhibits), CYTOKINESIS (inhibits), Clb2 (activates)
   PMID 15169868
- Sic1: level 1 if (not Cdc14 or (Cdc14:1 and Net1) or ((Cdc14:2 or Cdc14:3) and Net1:2)) and not Swi5 and not ((Clb2 and not (Sic1 or Cdc6)) or (Clb5 and not Sic1) or Cln2 or ((Clb2 or Clb5) and (Cln3 or Bck2:2)) or (Clb5 and Clb2) or (Clb5:3 and Bck2)); level 1 if (not Cdc14 or (Cdc14:1 and Net1) or ((Cdc14:2 or Cdc14:3) and Net1:2)) and Swi5 and not ((Clb2:3 and not (Sic1 or Cdc6)) or (((Clb2 and not (Sic1 or Cdc6)) or (Clb5 and not Sic1)) and ((Cln2 and (Cln3 or Bck2)) or (Cln3 and Bck2))) or (((Clb2 and Clb5) or Clb2:3 or Clb5:3) and Cln2 and (Cln3 or Bck2)) or (Clb2:3 and Clb5:3)); level 1 if ((Cdc14:1 and not Net1) or (Cdc14:2 and (not Net1 or Net1:1))) and not Swi5 and not ((Clb2 and not (Sic1 or Cdc6)) or (Clb5 and not Sic1) or Cln2); level 1 if ((Cdc14:1 and not Net1) or (Cdc14:2 and (not Net1 or Net1:1))) and Swi5 and not (((Clb5 and Clb2 and not (Sic1 or Cdc6) and Cln2 and Cln3 and Bck2) or (Clb2:3 and not (Sic1 or Cdc6))) and (Clb5 or Cln2 or (Cln3 and Bck2))); level 1 if Cdc14:3 and not Net1:2 and not Swi5 and not (Clb5 and Clb2 and Cln2 and Cln3 and Bck2); level 1 if Cdc14:3 and not Net1:2 and Swi5 and not (Cln3 and Bck2 and Cln2 and Clb5 and not Sic1 and Clb2 and not (Sic1 or Cdc6)); otherwise 0
   inputs: Cln2 (inhibits), Cdc6 (activates), Sic1 (activates), Clb5 (inhibits), Clb5 (inhibits), Cln3 (inhibits), Net1 (inhibits), Net1 (inhibits), Cdc14 (activates), Cdc14 (activates), Cdc14 (activates), Swi5 (activates), Bck2 (inhibits), Bck2 (inhibits), Clb2 (inhibits), Clb2 (inhibits)
   PMID 15169868
- Bub2-Bfa1: level 1 if ORI and not SPN; otherwise 0
   inputs: SPN (inhibits), ORI (activates)
   PMID 15169868
- Clb5: level 2 if MASS and MBF_SBF and not Cdc20; level 1 if MASS and MBF_SBF and Cdc20; otherwise 0
   inputs: MBF_SBF (activates), Cdc20 (inhibits), MASS (activates)
   PMID 15169868
- Tem1: level 1 if Lte1; otherwise 0
   inputs: Lte1 (activates)
   PMID 15169868
- Mad2: level 1 if ORI and not SPN; otherwise 0
   inputs: SPN (inhibits), ORI (activates)
   PMID 15169868
- Esp1: level 1 if not Pds1; otherwise 0
   inputs: Pds1 (inhibits)
   PMID 15169868
- CYTOKINESIS: level 2 if MASS and ((Clb2:1 and CYTOKINESIS) or (Clb2:2 and CYTOKINESIS and (Sic1 or Cdc6))); level 1 if MASS and Clb2:2 and not (Sic1 or Cdc6); otherwise 0
   inputs: Cdc6 (regulates), MASS (activates), Sic1 (regulates), CYTOKINESIS (activates), Clb2 (regulates), Clb2 (regulates)
   PMID 15169868
- Lte1: level 1 if (Clb2 and not (Sic1 or Cdc6)) or SPN; otherwise 0
   inputs: Cdc6 (inhibits), SPN (activates), Sic1 (inhibits), Clb2 (activates)
   PMID 15169868
- Cln3: level 1 if MASS; otherwise 0
   inputs: MASS (activates)
   PMID 15169868
- PPX: level 1 if Pds1 and not Cdc20; otherwise 0
   inputs: Cdc20 (inhibits), Pds1 (activates)
   PMID 15169868
- Mcm1: level 1 if Clb2 and not (Sic1 or Cdc6); otherwise 0
   inputs: Cdc6 (inhibits), Sic1 (inhibits), Clb2 (activates)
   PMID 15169868
- Net1: level 1 if not (((Cdc15:1 and Tem1) or Cdc15:2) and not Bub2-Bfa1) or PPX; otherwise 0
   inputs: Bub2-Bfa1 (activates), Tem1 (inhibits), Cdc15 (inhibits), Cdc15 (inhibits), PPX (activates)
   PMID 15169868
- ORI: level 1 if (Clb5 and not Sic1) or ((Clb2:2 or Clb2:3) and not (Sic1 or Cdc6)) or (ORI and (Clb5:3 or Clb2:3 or (Clb5:1 and not Sic1) or (Clb2:1 and not (Sic1 or Cdc6)))); otherwise 0
   inputs: Cdc6 (inhibits), Sic1 (inhibits), Clb5 (activates), Clb5 (activates), Clb5 (activates), ORI (activates), Clb2 (activates), Clb2 (activates), Clb2 (activates)
   PMID 15169868
- Cdh1: level 1 if (not Cdc14 or (Cdc14:1 and Net1) or ((Cdc14:2 or Cdc14:3) and Net1:2)) and not ((Clb2 and not (Sic1 or Cdc6)) or (Clb5 and not Sic1) or (Cln3 and Cln2)); level 1 if ((Cdc14:1 and not Net1) or (Cdc14:2 and not Net1:2)) and not ((Clb5 and not Sic1 and Cln3 and ((Clb2 and not Cdc6) or Cln2)) or (Clb2:3 and not (Sic1 or Cdc6) and Cln3 and Cln2)); level 1 if Cdc14:3 and not Net1:2 and not ((Clb5 and not Sic1 and Cln3 and Clb2 and not Cdc6 and Cln2) or (Clb2:3 and not (Sic1 or Cdc6) and Cln3 and Cln2)); otherwise 0
   inputs: Cln2 (inhibits), Cdc6 (activates), Sic1 (activates), Clb5 (inhibits), Cln3 (inhibits), Net1 (inhibits), Net1 (inhibits), Cdc14 (activates), Cdc14 (activates), Cdc14 (activates), Clb2 (inhibits), Clb2 (inhibits)
   PMID 15169868
- BUD: level 1 if (Cln2 or (Clb5 and not Sic1)) and not CYTOKINESIS; otherwise 0
   inputs: Cln2 (activates), Sic1 (inhibits), Clb5 (activates), CYTOKINESIS (inhibits), Cln3 (activates)
   PMID 15169868
- Pds1: level 1 if (Mcm1 and MBF_SBF and not Cdc20) or ((Mcm1 or MBF_SBF) and not Cdh1 and not Cdc20); otherwise 0
   inputs: MBF_SBF (activates), Cdc20 (inhibits), Mcm1 (activates), Cdh1 (inhibits)
   PMID 15169868
- Swi5: level 1 if (Mcm1 and not (Clb2 and not (Sic1 or Cdc6))) or (Mcm1 and Clb2 and not (Sic1 or Cdc6) and ((Cdc14:1 and not Net1) or (Cdc14:2 and not Net1:2))); otherwise 0
   inputs: Cdc6 (activates), Sic1 (activates), Mcm1 (activates), Net1 (inhibits), Net1 (inhibits), Cdc14 (activates), Cdc14 (activates), Clb2 (inhibits)
   PMID 15169868
- Bck2: level 1 if MASS; otherwise 0
   inputs: MASS (activates)
   PMID 15169868
- Clb2: level 3 if MASS and not Cdh1 and not Cdc20 and Mcm1; level 2 if MASS and not Cdh1 and ((not Cdc20 and not Mcm1) or (Cdc20:2 and Mcm1)); otherwise 0
   inputs: Cdc20 (inhibits), Cdc20 (inhibits), MASS (activates), Mcm1 (activates), Cdh1 (inhibits)
   PMID 15169868